SynGO synapse annotation of Nptx1
Organism: Rattus norvegicus
Type: Gene Ontology causal activity model
Rationale: NP1 is a protein that is know to bind and cluster AMPARs. This paper shows release of NP1 from the presynapses of retinal neurons by the glial factor Glypican 4, which in turn results in clustering of AMPARs. I have annotated to the site of action of NP1 (synaptic cleft) rather than the localization of storage (presynapse). The synaptic cleft is not shown directly but derived from the co-localization with AMPARs and the signal peptide of the NP1 protein. Literal; "Treating RGCs with astrocyte conditioned media (ACM) or purified soluble Gpc4 for 6 days increased the amount of NP1 accumulated on the surface of neuronal processes by 1.54-fold ± 0.16-fold and 1.84-fold ± 0.22-fold for ACM and Gpc4, respectively (Figures 1C and 1D). The same results were obtained using two different antibodies against NP1 (Figures S1C-S1F).". Experimental description: Cell culture: "Briefly, retinas from P5-P7 rat pups of both sexes were removed and placed in DPBS (HyClone Cat. SH30264)."
Gene products: Nptx1

Annotated activities:
1. activity of Nptx1 [PMID 29024665]
   occurs in: synaptic cleft (part of glutamatergic synapse (part of retina)) [PMID 29024665]